Pathway figure: Proposed mechanisms of DNT cell development
Paper: CD3+CD4−CD8− T cells: a new potential therapeutic target in treating autoimmune diseases. Xin Li, et al. Front Immunol. 2025;16(NA). PMC12510931, F1
Candidate Homo sapiens genes, from OCR of the figure and alias matching: CLPS, CD4, AN

Caption: Proposed mechanisms of DNT cell development. Four proposed theories exist on the origin of DNT cells. Theory 1 suggests that CD4+ or CD8+ T cells in the periphery may downregulate their co-receptors, possibly through demethylation, leading to the formation of DNT cells. Theory 2 proposes that an incomplete transition from DN4 to C stages in the thymus results in DNT cells migrating to the periphery. Theory 3 posits that HSCs directly mature into DNT cells in the periphery. Theory 4 indicates that CLPs migrate to the periphery and develop into DNT cells utilizing an alternate thymic pathway. DN, double negative stage; DP, double positive; HSCs, hematopoietic stem cells; CLPs, common lymphoid progenitors
